STA 9090
Mus musculus, Comparative Toxicogenomics Database, MeSH C533237

Interactions in context:
- benzyloxycarbonylleucyl-leucyl-leucine aldehyde inhibits the reaction [STA 9090 inhibits the reaction [PKD1 gene mutant form results in increased expression of BRD4 protein]] (PMID 25877301)
- STA 9090 inhibits the reaction [PKD1 gene mutant form results in increased expression of BRD4 protein] (PMID 25877301)
- STA 9090 inhibits the reaction [PKD1 gene mutant form results in increased expression of MYC mRNA] (PMID 25877301)
- STA 9090 inhibits the reaction [PKD1 gene mutant form results in increased expression of MYC protein] (PMID 25877301)
